# yurI

Organism: Bacillus subtilis 168
Source: DBTBS 4.1

Genes
Genes Synonyms Direction Genome position Function COG ID
yurI
+ 3343140..3344006

 

Operon evidence: Northern blotting (0.9 kb transcript)
Reference: Allenby NE, et al. (2005)

Promoters

Binding factor Regulation Location Absolute position Binding seq.(cis-element) Experimental evidence
PhoP Positive ND ND ND Allenby NE, et al. (2005): DB AR RG NB

Terminator

Terminator sequence Absolute position Position from stop codon Free energy [kcal/mol] Downstream of
TTGGCCGTAAGAAAAAGGTGCTCCTTTTGAGGAGCACCTTTTTCTAATACACA
                >>>>>>>>>    <<<<<<<<<
3344986..3345007
980..1001
-17.4
yurI
